MOCO_RNA_motif regulon
Alteromonas macleodii 'Deep ecotype', RegPrecise 3

Biological process: Molybdenum homeostasis; Molybdopterin biosynthesis
Effector: Molybdenum
Regulator family: RF01055
Regulog: MOCO_RNA_motif - Alteromonadales
Regulator type: RNA regulatory element
Size: 6 genes in 1 operons
Method: comparative genomics reconstruction; positions are relative to the first gene's start codon

Regulated operons:
- moaA-mobB-moaB-moaC-moaD-moaE. Element: AAGGTAACAAAAACT... at -274 (score 76.3). Genes: moaA (MADE_03862): Molybdenum cofactor biosynthesis protein MoaA; mobB (MADE_03861): Molybdopterin-guanine dinucleotide biosynthesis protein MobB; moaB (MADE_03860): Molybdenum cofactor biosynthesis protein MoaB; moaC (MADE_03859): Molybdenum cofactor biosynthesis protein MoaC; moaD (MADE_03858): Molybdenum cofactor biosynthesis protein MoaD; moaE (MADE_03857): Molybdenum cofactor biosynthesis protein MoaE.
